16-hydroxy-hexadecanoyl-CoA (cpd34887) in ModelSEED biochemistry

formula C37H62N7O18P3S, charge -4, mass 1017.914; SMILES CC(C)(COP(=O)([O-])OP(=O)([O-])OC[C@H]1O[C@@H](n2cnc3c(N)ncnc32)[C@H](O)[C@@H]1OP(=O)([O-])[O-])[C@@H](O)C(=O)NCCC(=O)NCCSC(=O)CCCCCCCCCCCCCCCO; InChIKey ROZGNNDROQHXPF-BBECNAHFSA-J

Synonyms: 16-hydroxyhexadecanoyl-CoA; 16-hydroxyhexadecanoyl-coenzyme A(4-); 16-hydroxypalmitoyl-CoA; 16-hydroxypalmitoyl-CoA(4-); 16-hydroxypalmitoyl-coenzyme A(4-); omega-hydroxy-hexadecanoyl-coenzyme A; omega-hydroxypalmitoyl-CoA

MetaCyc CPD-17621; ChEBI 84207

Formed in:
- NADPH + O2 + H+ + Palmitoyl-CoA => H2O + NADP + 16-hydroxy-hexadecanoyl-CoA (rxn41276)
- ATP + CoA + 16-Hydroxypalmitate <=> PPi + AMP + 16-hydroxy-hexadecanoyl-CoA (rxn42755)
Consumed in:
- NADPH + O2 + H+ + 16-hydroxy-hexadecanoyl-CoA => H2O + NADP + 10,16-dihydroxypalmitoyl-CoA (rxn43087)
- 2 NADPH + 2 H+ + 16-hydroxy-hexadecanoyl-CoA <=> 2 NADP + CoA + 1,16-hexadecandiol (rxn46087)
- 2 H+ + 2 Malonyl-CoA + 16-hydroxy-hexadecanoyl-CoA => 3 CoA + 2 CO2 + 4-hydroxy-6-(15-hydroxypentadecyl)-pyran-2-one (rxn52169)
- 3 H+ + 3 Malonyl-CoA + 16-hydroxy-hexadecanoyl-CoA <=> 4 CoA + 3 CO2 + 4-hydroxy-6-(17-hydroxy-2-oxoheptadecyl)pyran-2-one (rxn52183)